# Mecbotamab (USAN)
KEGG drug D12219

## Properties
- Formula: C6954H10768N1842O2139S48
- Exact mass: 155841.7041
- Mol weight: 155938.17
- Type: Peptide Monoclonal antibody
- Sequence: (Heavy chain) EVQLVQSGAE VKKPGATVKI SCKVSGYSFW GATMNWIRQP PGKGLEWIGL IKPSNGGTSY NQKFKGRVTI SADKSISTAY LQWSSLKASD TAMYYCAHGH YESYEAMDYW GQGTLVTVSS ASTKGPSVFP LAPSSKSTSG GTAALGCLVK DYFPEPVTVS WNSGALTSGV HTFPAVLQSS GLYSLSSVVT VPSSSLGTQT YICNVNHKPS NTKVDKKVEP KSCDKTHTCP PCPAPELLGG PSVFLFPPKP KDTLMISRTP EVTCVVVDVS HEDPEVKFNW YVDGVEVHNA KTKPREEQYN STYRVVSVLT VLHQDWLNGK EYKCKVSNKA LPAPIEKTIS KAKGQPREPQ VYTLPPSRDE LTKNQVSLTC LVKGFYPSDI AVEWESNGQP ENNYKTTPPV LDSDGSFFLY SKLTVDKSRW QQGNVFSCSV MHEALHNHYT QKSLSLSPG (Light chain) DIQMTQSPSS LSASVGDRVT ITCKASQDVV SAVAWYQQKP GQAPRLLIYW QDTRHTGVPS RFSGSGSGTE FTLTISSLQP DDFATYYCQE HFSPPLTFGQ GTKVEIKRTV AAPSVFIFPP SDEQLKSGTA SVVCLLNNFY PREAKVQWKV DNALQSGNSQ ESVTEQDSKD STYSLSSTLT LSKADYEKHK VYACEVTHQG LSSPVTKSFN RGEC (Disulfide bridge: H22-H96, H147-H203, H223-L214, H229-H'229, H232-H'232, H264-H324, H370-H428, H'22-H'96, H'147-H'203, H'223-L'214, H'264-H'324, H'370-H'428, L23-L88, L134-L194, L'23-L'88, L'134-L'194)

## Efficacy
- Antineoplastic, Anti-AXL antibody

## Targets
- AXL

## Pathways of the targets
- EGFR tyrosine kinase inhibitor resistance (hsa01521)

## Classification
- Target-based classification of drugs > Protein kinases > Receptor tyrosine kinases (RTK) > AXL family > AXL

## Comment
- Treatment of cancers expressing the AXL transmembrane receptor protein

## Cross-references
- CAS: 2460400-28-4
- PubChem: 497620632
